Fatty acid degradation (pathway)

ModelSEED model template for core metabolism, version 6. Each reaction is followed by the functional roles that bring it into a model.

Acetyl-CoA + Butyryl-CoA <=> CoA + 3-Oxohexanoyl-CoA (rxn00874; conditional)
  requires: 3-ketoacyl-CoA thiolase [isoleucine degradation] (EC 2.3.1.16) OR 3-ketoacyl-CoA thiolase (EC 2.3.1.16) OR Acetyl-CoA acetyltransferase (EC 2.3.1.9) OR 3-ketoacyl-CoA thiolase [fadN-fadA-fadE operon] (EC 2.3.1.16) OR 3-ketoacyl-CoA thiolase 2 [fadN-fadA-fadE operon] (EC 2.3.1.16)
NAD + (S)-Hydroxyhexanoyl-CoA <=> NADH + H+ + 3-Oxohexanoyl-CoA (rxn03249; conditional)
  requires: 3-hydroxyacyl-CoA dehydrogenase (EC 1.1.1.35) OR 3-hydroxyacyl-CoA dehydrogenase [fadN-fadA-fadE operon] (EC 1.1.1.35)
(S)-3-Hydroxyhexadecanoyl-CoA <=> H2O + (2E)-Hexadecenoyl-CoA (rxn03240; conditional)
  requires: Enoyl-CoA hydratase (EC 4.2.1.17) OR Enoyl-CoA hydratase (EC 4.2.1.17) => degradation of branched-chain amino acids and alpha-keto acids
(S)-Hydroxyhexanoyl-CoA <=> H2O + (2E)-Hexenoyl-CoA (rxn03250; conditional)
  requires: Enoyl-CoA hydratase (EC 4.2.1.17) OR Enoyl-CoA hydratase (EC 4.2.1.17) => degradation of branched-chain amino acids and alpha-keto acids
NAD + (S)-3-Hydroxytetradecanoyl-CoA <=> NADH + H+ + 3-Oxotetradecanoyl-CoA (rxn06777; conditional)
  requires: 3-hydroxyacyl-CoA dehydrogenase (EC 1.1.1.35) OR 3-hydroxyacyl-CoA dehydrogenase [fadN-fadA-fadE operon] (EC 1.1.1.35)